Protein pupylation in Bifidobacterium animalis subsp. lactis (strain DSM 10140 / CCUG 37979 / JCM 10602 / LMG 18314 / NRRL B-41405 / UR1)

Class: Protein modification

Member: Pup--protein ligase, gene pafA (Balat_0641), UniProt C6AHX4, EC 6.3.1.19
  ATP + [prokaryotic ubiquitin-like protein]-L-glutamate + [protein]-L-lysine = ADP + phosphate + N(6)-([prokaryotic ubiquitin-like protein]-gamma-L-glutamyl)-[protein]-L-lysine.
  Function: Catalyzes the covalent attachment of the prokaryotic ubiquitin-like protein modifier Pup to the proteasomal substrate proteins, thereby targeting them for proteasomal degradation. This tagging system is termed pupylation. The ligation reaction involves the side-chain carboxylate of the C-terminal glutamate of Pup and the side-chain amino group of a substrate lysine.
  Evidence for the pathway: by sequence model
